Left side:
- 2,6,10,14-tetramethylpentadecanal [pristanal]: CHEBI:49189; formula C19H38O, charge 0; SMILES CC(C)CCCC(C)CCCC(C)CCCC(C)C=O
- NAD(+) [NAD(1−)]: CHEBI:57540; formula C21H26N7O14P2, charge -1; SMILES NC(=O)c1ccc[n+]([C@@H]2O[C@H](COP(=O)([O-])OP(=O)([O-])OC[C@H]3O[C@@H](n4cnc5c(N)ncnc54)[C@H](O)[C@@H]3O)[C@@H](O)[C@H]2O)c1
- H2O [water]: CHEBI:15377; formula H2O, charge 0; SMILES O
Right side:
- 2,6,10,14-tetramethylpentadecanoate [pristanate]: CHEBI:77268; formula C19H37O2, charge -1; SMILES CC(C)CCCC(C)CCCC(C)CCCC(C)C(=O)[O-]
- NADH [NADH(2−)]: CHEBI:57945; formula C21H27N7O14P2, charge -2; SMILES NC(=O)C1=CN([C@@H]2O[C@H](COP(=O)([O-])OP(=O)([O-])OC[C@H]3O[C@@H](n4cnc5c(N)ncnc54)[C@H](O)[C@@H]3O)[C@@H](O)[C@H]2O)C=CC1
- 2 x H(+) [hydron]: CHEBI:15378; formula H, charge 1; SMILES [H+]
Reaction SMILES (left to right): CC(C)CCCC(C)CCCC(C)CCCC(C)C=O.NC(=O)C1=CC=C[N+]([C@@H]2O[C@H](COP(=O)([O-])OP(=O)([O-])OC[C@H]3O[C@@H](N4C=NC5=C4N=CN=C5N)[C@H](O)[C@@H]3O)[C@@H](O)[C@H]2O)=C1.[H]O[H]>>CC(C)CCCC(C)CCCC(C)CCCC(C)C(=O)[O-].NC(=O)C1=CN([C@@H]2O[C@H](COP(=O)([O-])OP(=O)([O-])OC[C@H]3O[C@@H](N4C=NC5=C4N=CN=C5N)[C@H](O)[C@@H]3O)[C@@H](O)[C@H]2O)C=CC1.[H+].[H+]
Status: approved, chemically balanced.

Enzymes curated in Swiss-Prot (5 proteins, 5 organisms):
- Homo sapiens (Human): ALDH3A2, Aldehyde dehydrogenase family 3 member A2 (P51648; experimental; PMID:9662422)
- Macaca fascicularis (Crab-eating macaque) (Cynomolgus monkey): ALDH3A2, Aldehyde dehydrogenase family 3 member A2 (Q60HH8; by similarity)
- Mus musculus (Mouse): Aldh3a2, Aldehyde dehydrogenase family 3 member A2 (P47740; by similarity)
- Pongo abelii (Sumatran orangutan) (Pongo pygmaeus abelii): ALDH3A2, Aldehyde dehydrogenase family 3 member A2 (Q5RF60; by similarity)
- Rattus norvegicus (Rat): Aldh3a2, Aldehyde dehydrogenase family 3 member A2 (P30839; by similarity)

Literature: PMID:9662422

These participants make up RHEA:44016: 2,6,10,14-tetramethylpentadecanal + NAD(+) + H2O = 2,6,10,14-tetramethylpentadecanoate + NADH + 2 H(+)
Gene Ontology function: GO:0102673 fatty aldehyde dehydrogenase (NAD+) activity
Cross-references: Reactome R-HSA-389609.4
Specific form of: a 2-methyl-branched fatty aldehyde + NAD(+) + H2O = a 2-methyl fatty acid + NADH + 2 H(+) (RHEA:44008)
